Xylan degradation in Thermobacillus xylanilyticus

Class: Glycan degradation

Member: Alpha-L-arabinofuranosidase, gene AbjA, UniProt O69262, EC 3.2.1.55
  Hydrolysis of terminal non-reducing alpha-L-arabinofuranoside residues in alpha-L-arabinosides. PMID:10742272, PMID:11842234, PMID:18563919, PMID:22823427, PMID:23628811, PMID:24140392
  Regulation: Activity is not affected by EDTA or divalent cations, such as Ca(2+), Mg(2+), Zn(2+) and Ni(2+), suggesting that the enzyme does not require metal cofactors (PubMed:10742272). Activity is partially inhibited by Cu(2+) and Co(2+), and strongly inhibited by HgCl(2) (PubMed:10742272). Activity is unaffected by dithiothreitol or beta-mercaptoethanol (PubMed:10742272).
  Evidence for the pathway: experimental (PMID:10742272)
Member: Endo-1,4-beta-xylanase, gene xynA, UniProt O69261, EC 3.2.1.8
  Endohydrolysis of (1->4)-beta-D-xylosidic linkages in xylans. PMID:10446364
  Evidence for the pathway: experimental (PMID:10446364)
